5 reactions in ModelSEED biochemistry, ordered through shared intermediates.

1. Adenosine 5'-monophosphate phosphohydrolase (rxn00132): H2O + AMP => Phosphate + Adenosine. EC 3.1.3.5; dG'0 -3.2 +/- 0.1 kcal/mol (openTECR)
2. Adenosine aminohydrolase (rxn01137): H2O + H+ + Adenosine => NH3 + Inosine. EC 3.5.4.4; dG'0 -3.5 +/- 0.6 kcal/mol (openTECR)
3. inosine:phosphate alpha-D-ribosyltransferase (rxn01358): Phosphate + Inosine <=> HYXN + Ribose 1-phosphate. EC 2.4.2.1, 2.4.2.15; dG'0 2.3 +/- 0.3 kcal/mol (openTECR)
4. hypoxanthine:NAD+ oxidoreductase (rxn01297): H2O + NAD + HYXN <=> NADH + H+ + XAN. EC 1.17.1.4
5. xanthine:NAD+ oxidoreductase (rxn01522): H2O + NAD + XAN <=> NADH + H+ + Urate. EC 1.1.1.204, 1.17.1.4

Name of this MetaCyc pathway: adenosine nucleotides degradation II
Classes: Adenosine Nucleotide Degradation; Purine Nucleotide Degradation; Nucleoside and Nucleotide Degradation; Degradation/Utilization/Assimilation
Contained in: purine nucleotides degradation II (aerobic)